GEMM_RNA_motif regulon
Vibrio parahaemolyticus RIMD 2210633, RegPrecise 3

Biological process: Second messenger response
Effector: Cyclic diguanylate
Regulator family: RF01051
Regulog: GEMM_RNA_motif - Vibrionales
Regulator type: RNA regulatory element
Size: 2 genes in 2 operons
Method: comparative genomics reconstruction; positions are relative to the first gene's start codon

Regulated operons:
- tfoX. Element: GTCACGCACAGGGCA... at -207 (score 69.3). Genes: tfoX (VP1028): Positive regulator of competence TfoX.
- cbp. Element: TCACATTTCGGCAAA... at -204 (score 51.5). Genes: cbp (VPA1598): Chitin binding protein.
